EC 2.7.8.38: archaetidylserine synthase (BRENDA)
BRENDA pathways: lipid metabolism; phosphatidylethanolamine bioynthesis
KEGG pathways: Biosynthesis of secondary metabolites; Glycerophospholipid metabolism; Glycine, serine and threonine metabolism
MetaCyc pathways: archaetidylserine and archaetidylethanolamine biosynthesis; phosphatidylserine and phosphatidylethanolamine biosynthesis I; superpathway of phospholipid biosynthesis II (plants)

Morii, H.; Koga, Y. CDP-2,3-di-O-geranylgeranyl-sn-glycerol:L-serine O-archaetidyltransferase (archaetidylserine synthase) in the methanogenic archaeon Methanothermobacter thermautotrophicus (2003), J. Bacteriol., 185, 1181-1189.
Organisms: Bacillus subtilis, Methanothermobacter thermautotrophicus, Methanothermobacter thermautotrophicus DSM 1053
Protein: MTH_1027 (O27106) [Methanothermobacter thermautotrophicus, Methanothermobacter thermautotrophicus DSM 1053]
Reaction and mechanism: CDP-2,3-bis-(O-geranylgeranyl)-sn-glycerol + L-serine = CMP + 2,3-bis-(O-geranylgeranyl)-sn-glycero-1-phospho-L-serine ((1)) [Methanothermobacter thermautotrophicus]
Natural substrates and products: CDP-2,3-bis-O-(geranylgeranyl)-sn-glycerol + L-serine -> CMP + 2,3-bis-O-(geranylgeranyl)-sn-glycero-1-phospho-L-serine (the enzyme is involved in the biosynthesis of polar lipids in archaea; product: i.e. unsaturated archaetidylserine) [Methanothermobacter thermautotrophicus, Methanothermobacter thermautotrophicus DSM 1053]; CDP-2,3-bis-O-(phytanyl)-sn-glycerol + L-serine -> CMP + 2,3-bis-O-(phytanyl)-sn-glycero-1-phospho-L-serine (120% of the activity compared to CDP-1,2-diacylglycerol with fatty acids from lecithin) [Bacillus subtilis]; CDP-2,3-bis-O-(phytanyl)-sn-glycerol + L-serine -> CMP + 2,3-bis-O-(phytanyl)-sn-glycero-1-phospho-L-serine (86% of the activity compared to CDP-2,3-di-O-geranylgeranyl-sn-glycerol-1-phosphate) [Methanothermobacter thermautotrophicus]
Substrates and products: CDP-1,2-bis-O-(geranylgeranyl)-sn-glycerol + L-serine -> CMP + 1,2-bis-O-(geranylgeranyl)-sn-glycero-3-phospho-L-serine (91% of the activity compared to CDP-1,2-diacylglycerol with fatty acids from lecithin) [Bacillus subtilis]; CDP-1,2-bis-O-(geranylgeranyl)-sn-glycerol + L-serine -> CMP + 1,2-bis-O-(geranylgeranyl)-sn-glycero-3-phosphoserine (149% of the activity compared to CDP-2,3-di-O-geranylgeranyl-sn-glycerol-1-phosphate) [Methanothermobacter thermautotrophicus, Methanothermobacter thermautotrophicus DSM 1053]; CDP-1,2-bis-O-(oleoyl)-sn-glycerol + L-serine -> CMP + 1,2-bis-O-(oleoyl)-sn-glycero-3-phospho-L-serine (102% of the activity compared to CDP-1,2-diacylglycerol with fatty acids from lecithin) [Bacillus subtilis]; CDP-1,2-bis-O-(oleoyl)-sn-glycerol + L-serine -> CMP + 1,2-bis-O-(oleoyl)-sn-glycero-3-phospho-L-serine (64% of the activity compared to CDP-2,3-di-O-geranylgeranyl-sn-glycerol-1-phosphate) [Methanothermobacter thermautotrophicus, Methanothermobacter thermautotrophicus DSM 1053]; CDP-1,2-diacylglycerol + L-serine -> CMP + 1,2-diacyl-sn-glycero-3-phospho-L-serine (fatty acids from lecithin) [Bacillus subtilis]; CDP-1,2-diacylglycerol + L-serine -> CMP + 1,2-diacyl-sn-glycero-3-phospho-L-serine (fatty acids from lecithin. 199% of the activity compared to CDP-2,3-di-O-geranylgeranyl-sn-glycerol-1-phosphate) [Methanothermobacter thermautotrophicus, Methanothermobacter thermautotrophicus DSM 1053]; CDP-2,3-bis-O-(geranylgeranyl)-sn-glycerol + L-serine -> CMP + 2,3-bis-O-(geranylgeranyl)-sn-glycero-1-phospho-L-serine (i.e. CDP-unsaturated archaeol. 80% of the activity compared to CDP-1,2-diacylglycerol with fatty acids from lecithin; product: i.e. unsaturated archaetidylserine) [Bacillus subtilis]; CDP-2,3-bis-O-(geranylgeranyl)-sn-glycerol + L-serine -> CMP + 2,3-bis-O-(geranylgeranyl)-sn-glycero-1-phospho-L-serine (i.e. CDP-unsaturated archaeol. The activity of D-serine with the enzyme is 30% of that observed for L-serine. Among various synthetic substrate analogs, both enantiomers of CDP-unsaturated archaeols with ether-linked geranylgeranyl chains and CDP-saturated archaeol with ether-linked phytanyl chains are similarly active toward the archaetidylserine synthase; product: i.e. unsaturated archaetidylserine) [Methanothermobacter thermautotrophicus, Methanothermobacter thermautotrophicus DSM 1053]; CDP-2,3-bis-O-(oleoyl)-sn-glycerol + L-serine -> CMP + 2,3-dioleoyl-sn-glycero-1-phospho-L-serine (280% of the activity compared to CDP-2,3-di-O-geranylgeranyl-sn-glycerol-1-phosphate) [Methanothermobacter thermautotrophicus]; CDP-2,3-dioleoyl-sn-glycerol + L-serine -> CMP + 2,3-bis-O-(oleoyl)-sn-glycero-1-phospho-L-serine (143% of the activity compared to CDP-1,2-diacylglycerol with fatty acids from lecithin) [Bacillus subtilis]
Metals and ions: Mn2+ (stimulates, maximal activity in presence of 10 mM Mn2+. Mg2+ is much less effective) [Methanothermobacter thermautotrophicus]; the enzyme does not require the addition of K+. The enzyme activity is lowered to about 70% of its maximum at 0.6 M K+, which corresponds to the intracellular concentration found in Methanothermobacter thermautotrophicus [Methanothermobacter thermautotrophicus]
Activators (+): Triton X-100 (activity is dependent on TRiton X-100) [Methanothermobacter thermautotrophicus]
pH optimum: 8.5 (assay at) [Methanothermobacter thermautotrophicus]
Temperature optimum: 60 °C [Methanothermobacter thermautotrophicus]
Temperature range: 50-70 °C (50°C: about 50% of maximal activity, 70°C: about 65% of maximal activity) [Methanothermobacter thermautotrophicus]
Names used: CDP-2,3-bis-O-(geranylgeranyl)-sn-glycerol:L-serine O-archaetidyltransferase [Bacillus subtilis, Methanothermobacter thermautotrophicus]